Organism: Homo sapiens

Regulation collected from pathway and interaction resources:
1. FOXP3 (Forkhead box protein P3) regulates transcription of [this gene product] [HTRIdb; PMID 20554955]

Intercellular roles and location: ecm, intracellular, ligand, secreted

Target: SCRG1
Identifier: O75711
Protein name: Scrapie-responsive protein 1